Pedalitin
KEGG compound C10119
Also called: 3',4',5,6-Tetrahydroxy-7-methoxyflavone

## Properties
  Formula: C16H12O7
  Exact mass: 316.0583
  Mol weight: 316.26

## Classification
  Lipids > PK  Polyketides > PK12 Flavonoids > PK1211 Flavones and Flavonols
  Phytochemical compounds > Flavonoids > Flavonoids > Flavones

## Cross-references
  CAS: 22384-63-0
  PubChem: 12305
  LIPIDMAPS: LMPK12111231
  KNApSAcK: C00003886
  NIKKAJI: J16.779G
